EC 7.2.2.22: P-type Mn(2+) transporter

Reaction catalysed:
- Mn(2+)(in) + ATP + H2O = Mn(2+)(out) + ADP + phosphate + H(+)
Other names: Mn(2+)-exporting ATPase; Mn(II)-translocating P-type ATPase
Comments:
- A P-type ATPase that undergoes covalent phosphorylation during the transport cycle.
- The enzyme, detected in mycobacteria, is a high affinity slow turnover ATPase exporting Mn(2+).
Class: Translocases (EC 7.-.-.-) > Catalysing the translocation of inorganic cations (EC 7.2.-.-) > Linked to the hydrolysis of a nucleoside triphosphate (EC 7.2.2.-)
Rhea reactions: Mn(2+)(in) + ATP + H2O = Mn(2+)(out) + ADP + phosphate + H(+) (RHEA:66820)

Swiss-Prot proteins (6 in 5 organisms):
- Bacillus subtilis (strain 168): yknU (O31707), yknV (O31708)
- Mycobacterium bovis (strain ATCC BAA-935 / AF2122/97): ctpC (P0A503)
- Mycobacterium leprae (strain TN): ctpC (Q9CCL1)
- Mycobacterium tuberculosis (strain ATCC 25618 / H37Rv): ctpC (P9WPT5)
- Mycobacterium tuberculosis (strain CDC 1551 / Oshkosh): ctpC (P9WPT4)
